Reaction: 3'-phosphoadenylylsulfate:protein-tyrosine O-sulfotransferase
KEGG reaction R02586

[Equation]
3'-Phosphoadenylyl sulfate + Protein tyrosine <=> Adenosine 3',5'-bisphosphate + Protein tyrosine-O-sulfate

[Compounds]
- 3'-Phosphoadenylyl sulfate (C00053, C10H15N5O13P2S)
- Adenosine 3',5'-bisphosphate (C00054, C10H15N5O10P2)
- Protein tyrosine (C00585, C10H10N2O3R2)
- Protein tyrosine-O-sulfate (C03721, C10H10N2O6SR2)

[Substrate-product pairs]
- 3'-Phosphoadenylyl sulfate / Adenosine 3',5'-bisphosphate (RC00007)
- Protein tyrosine / Protein tyrosine-O-sulfate (RC00128)

[Enzymes]
- protein-tyrosine sulfotransferase (EC 2.8.2.20)

[Cross-references]
- RHEA: 16804
